SPRR1B: pathway-derived functional interactions
Reactome functional interaction network. Organism: Homo sapiens.

- SPRR1B is acted on by [catalysis] CASP14.
- SPRR1B is acted on by [expression control] JUN.
- SPRR1B is functionally linked, without direction, to [same complex, shared input] CDSN, CSTA, EVPL, IVL, LCE1A, LCE3D, LORICRIN, PI3, PPL, RPTN, TCHH, TGM1.